Relations of Homo sapiens TSC22D1 in Comparative Toxicogenomics Database, through Pathway Commons
Pathway Commons computed the links between genes from records about chemicals. Many just mean that two genes share a chemical or a treatment in the cited papers.

TSC22D1 has its expression controlled by NOG [PMID 27188386]; PIK3CA [PMID 20453058]; TGFB1 [PMID 30165855].
TSC22D1 is affected by (-)-demecolcine [PMID 23649840]; 1,1,1-Trichloro-2-(o-chlorophenyl)-2-(p-chlorophenyl)ethane [PMID 19371625]; 17beta-estradiol [PMID 21453500, 23019147, 30165855]; 17beta-hydroxy-5alpha-androstan-3-one [PMID 29581250]; 2-methylcholine [PMID 21179406]; Archazolid B [PMID 25218289]; Arsenic Trioxide [PMID 20458559]; N(alpha)-methyl-L-tryptophan [PMID 31054353]; N-methyl-N'-nitro-N-nitrosoguanidine [PMID 12634122]; Resveratrol [PMID 19371625]; T-2 toxin [PMID 34581912]; Vincristine [PMID 23649840]; acrolein [PMID 32699268]; afimoxifene [PMID 21233418]; aflatoxin B1 [PMID 27153756, 30157460]; albendazole [PMID 16861626]; alpha-pinene [PMID 32699268]; arsenite(3-) [PMID 23974009]; atrazine [PMID 22378314]; benzo[a]pyrene [PMID 27901495]; benzo[e]pyrene [PMID 30157460]; bisphenol A [PMID 19371625, 25181051, 26063408, 29275510, 30816183, 31601247 and 2 more]; bleomycin A5 [PMID 21040473]; cadmium dichloride [PMID 18974090, 27375191]; caffeine [PMID 35688186].
TSC22D1 is affected by cisplatin [PMID 21858171, 27392435, 27594783]; copper(II) sulfate [PMID 19549813]; crocidolite asbestos [PMID 18687144, 25757056]; cyclosporin A [PMID 25562108]; dorsomorphin [PMID 27188386]; doxorubicin [PMID 29803840]; estrogen [PMID 21233418]; ethyl methanesulfonate [PMID 23649840]; formaldehyde [PMID 23649840]; fulvestrant [PMID 31601247]; genistein [PMID 18847459, 19371625]; hydrogen peroxide [PMID 21179406]; indometacin [PMID 16984733, 28201806]; ivermectin [PMID 16861626]; lead(0) [PMID 28903495]; leflunomide [PMID 28988120]; methapyrilene [PMID 30157460]; methyl methanesulfonate [PMID 23649840]; mifepristone [PMID 17584828]; ozone [PMID 32699268]; phenobarbital [PMID 19159669, 23091169]; pinosylvin [PMID 23333577]; piroxicam [PMID 21858171]; potassium dichromate [PMID 23718831]; sodium arsenite [PMID 17879257].
TSC22D1 is affected by sunitinib [PMID 31533062]; trichostatin A [PMID 26272509, 27188386, 28542535]; troglitazone [PMID 19140230]; urethane [PMID 28818685]; valproic acid [PMID 23179753, 24383497, 24935251, 26272509, 27188386, 29154799]; volatile organic compound [PMID 32699268]; zearalenone [PMID 19371625]; zinc sulfate [PMID 12756304]; zoledronic acid [PMID 24714768].